mcl1b (ZFIN:ZDB-GENE-030825-1)
Organism: Danio rerio
Type: Gene Ontology causal activity model

Annotated activities:
- mcl1b acts causally upstream of or within negative regulation of endopeptidase activity [PMID 16888646]
- mcl1b acts causally upstream of or within chordate embryonic development [PMID 16888646]